Organism: Salmonella typhimurium (strain LT2 / SGSC1412 / ATCC 700720)

Sub-pathway: D-glucose from alpha,alpha-trehalose
Step 1 of 1: Cytoplasmic trehalase, gene treF (STM3603), UniProt Q8ZLC8, EC 3.2.1.28
  alpha,alpha-trehalose + H2O = alpha-D-glucose + beta-D-glucose [RHEA:32675]
  Location: Cytoplasm
  Evidence for the pathway: by sequence model

Pathway: trehalose degradation (glycan degradation) in Salmonella typhimurium (strain LT2 / SGSC1412 / ATCC 700720).
